Reaction: Trichloroethene + NADH + H+ + Oxygen <=> TCE epoxide + NAD+ + H2O
KEGG reaction R09141

Equation
Trichloroethene + NADH + H+ + Oxygen <=> TCE epoxide + NAD+ + H2O

Compounds
H2O (C00001, H2O)
NAD+ (C00003, C21H28N7O14P2)
NADH (C00004, C21H29N7O14P2)
Oxygen (C00007, O2)
H+ (C00080, H)
Trichloroethene (C06790, C2HCl3)
TCE epoxide (C11148, C2HCl3O)

Substrate-product pairs
NAD+ / NADH (RC00001)
Trichloroethene / TCE epoxide (RC01732)

Pathways
Chloroalkane and chloroalkene degradation (map00625)
Microbial metabolism in diverse environments (map01120)

Enzymes
methane monooxygenase (soluble) (EC 1.14.13.25)
(EC 1.14.13.-)

Comment
toluene 2-monooxygenase (ec 1.14.13.-)
Soluble methane monooxygenase (ec 1.14.13.25)
NADPH (ec 1.14.13.25, see R07098)
